BIX 02189
Mus musculus, Comparative Toxicogenomics Database, MeSH C533207

Interactions in context:
- BIX 02189 inhibits the reaction [Sodium Fluoride results in increased expression of and results in increased activity of FOS protein] (PMID 26862884)
